EC 5.3.3.17: trans-2,3-dihydro-3-hydroxyanthranilate isomerase (BRENDA)
Reaction: (5S,6S)-6-amino-5-hydroxycyclohexane-1,3-diene-1-carboxyate = (1R,6S)-6-amino-5-oxocyclohex-2-ene-1-carboxylate
Class: Isomerases > Intramolecular oxidoreductases > Transposing C=C bonds
Synonyms: phzF
MetaCyc pathways: phenazine-1-carboxylate biosynthesis

Protein:
- phzF (Q51792); Pseudomonas fluorescens [Blankenfeldt 2004, Liu 2015]
- phzF (Q51792) (strain 2-79); Pseudomonas fluorescens, Pseudomonas fluorescens Feb 79 [Mavrodi 2004, Parsons 2004]

Natural substrates and products:
- (5S,6S)-6-amino-5-hydroxycyclohexa-1,3-diene-1-carboxylic acid -> (1R,6S)-6-amino-5-hydroxycyclohexa-2,4-diene-1-carboxylic acid; Pseudomonas fluorescens [Liu 2015]
- (5S,6S)-6-amino-5-hydroxycyclohexane-1,3-diene-1-carboxyate -> (1R,6S)-6-amino-5-oxocyclohex-2-ene-1-carboxylate (i.e. trans-2,3-dihydro-3-hydroxyanthranilic acid. The enzyme is involved in phenazine synthesis; product: i.e. 2,3-dihydro-3-hydroxy-anthranilate); Pseudomonas fluorescens [Blankenfeldt 2004]
- (5S,6S)-6-amino-5-hydroxycyclohexane-1,3-diene-1-carboxyate Pseudomonas fluorescens i.e. trans-2,3-dihydro-3-hydroxyanthranilic acid (1R,6S)-6-amino-5-oxocyclohex-2-ene-1-carboxylate i.e. 2,3-dihydro-3-hydroxy-anthranilate ? (5S,6S)-6-amino-5-hydroxycyclohexane-1,3-diene-1-carboxyate; comment, then products: i.e. trans-2,3-dihydro-3-hydroxyanthranilic acid (1R,6S)-6-amino-5-oxocyclohex-2-ene-1-carboxylate i.e. 2,3-dihydro-3-hydroxy-anthranilate; Pseudomonas fluorescens Feb 79 [Parsons 2004]

Substrates and products:
- (5S,6S)-6-amino-5-hydroxycyclohexane-1,3-diene-1-carboxyate -> (1R,6S)-6-amino-5-oxocyclohex-2-ene-1-carboxylate (charactierzation of the product by NMR spectrometry. The structure of PhzF in complex with its substrate, trans-2,3-dihydro-3-hydroxyanthranilic acid, suggests that it is an isomerase using the conserved glutamate45 to abstract a proton from C3 of the substrate. The proposed mechanism involves proton abstraction from C3 of trans-2,3-dihydro-3-hydroxyanthranilate by Glu45, followed by rearrangement of the double bonds and reprotonation at C1. The function of E45 as a proton shuttle is supported by results from NMR spectroscopy); Pseudomonas fluorescens [Blankenfeldt 2004]
- (5S,6S)-6-amino-5-hydroxycyclohexane-1,3-diene-1-carboxyate i.e. trans-2,3-dihydro-3-hydroxyanthranilic acid; products: (1R,6S)-6-amino-5-oxocyclohex-2-ene-1-carboxylate i.e. 2,3-dihydro-3-hydroxy-anthranilate; Pseudomonas fluorescens, Pseudomonas fluorescens Feb 79 [Parsons 2004]
- (5S,6S)-6-amino-5-hydroxycyclohexane-1,3-diene-1-carboxyate PhzF is capable of producing phenazine-1-carboxylic acid, albeit slowly, from trans-2,3-dihydro-3-hydroxyanthranilic acid (i.e. (5S,6R)-6-amino-5-hydroxycyclohexane-1,3-diene-1-carboxylic acid). These observations suggest that PhzF catalyzes the initial step in the conversion of trans-2,3-dihydro-3-hydroxyanthranilic acid to phenazine-1-carboxylic acid, probably via a rearrangement reaction yielding the more reactive 3-oxo analogue of trans-2,3-dihydro-3-hydroxyanthranilic acid, and that subsequent steps can occur spontaneously. A hypothetical model for how trans-2,3-dihydro-3-hydroxyanthranilic acid binds to the PhzF active site suggests that Glu45 and Asp208 could act as general acid-base catalysts in a rearrangement reaction; products: (1R,6S)-6-amino-5-oxocyclohex-2-ene-1-carboxylate i.e. 2,3-dihydro-3-hydroxy-anthranilate; Pseudomonas fluorescens, Pseudomonas fluorescens Feb 79 [Parsons 2004]

Subunits:
- dimer (deduced from crystal structure. The crystal structure clarifies that the enzyme is a dimer in an up/up configuration with the two active sites facing each other. The dimer in the open form, generates by crystal symmetry (sulfate complex), interacts mainly through the alpha1-helices and the beta16-strands in the N-terminal domains. The C-terminal domains are not in direct contact but are relatively close); Pseudomonas fluorescens [Blankenfeldt 2004]
- dimer 2 * 32218, histidine-tagged enzyme; Pseudomonas fluorescens [Parsons 2004]
- homodimer; Pseudomonas fluorescens [Liu 2015]

Molecular weight:
- 32000 Da (two protein species with MW 32048 Da and 32224 Da, MALDI-TOF mass-spectrometry); Pseudomonas fluorescens [Mavrodi 2004]
- 32218 2 * 32218, histidine-tagged enzyme; Pseudomonas fluorescens [Parsons 2004]
- 42000 Da (gel filtration); Pseudomonas fluorescens [Blankenfeldt 2004]
- 66070 laser light scattering in solution; Pseudomonas fluorescens [Parsons 2004]

Crystal structure:
- 1.8 A crystal structure of PhzF, hanging drop vapor diffusion method; Pseudomonas fluorescens [Parsons 2004]
- hanging-drop vapor-diffusion method. Crystals of unliganded PhzF belong to space group P3(2)21 with a a = b = 56 A, and c = 156 A and hold one monomer per asymmetric unit. Complexes of PhzF (with 3-hydroxyanthranilic acid and trans-2,3-dihydro-3-hydroxyanthranilic acid) crystallize in space group P2(1)2(1)2 with cell parameters of a = 93 A, b = 100 A, and c = 57 A and contain one dimer in the asymmetric unit; Pseudomonas fluorescens [Blankenfeldt 2004]
- hanging-drop vapour-diffusion method. Crystallized from PEG 4000/ammonium sulfate/sodium citrate pH 5.6. The crystals belong to space group P3(1)21 or P3(2)21, with unit-cell parameters a = b = 56.3, c = 156.4 A. They contain one monomer in the asymmetric unit and diffract to better than 1.7 A on synchrotron beamlines. Crystals of seleno-L-methionine-labelled PhzF have been obtained; Pseudomonas fluorescens [Mavrodi 2004]

Cloning:
- expression in Escherichia coli; Pseudomonas fluorescens [Parsons 2004, Blankenfeldt 2004]
- large-scale expression in Escherichia coli; Pseudomonas fluorescens [Mavrodi 2004]

Names used:
- phzF; Pseudomonas fluorescens [Mavrodi 2004, Parsons 2004, Blankenfeldt 2004, Liu 2015]

References:
[Mavrodi 2004] Mavrodi, D.V.; Bleimling, N.; Thomashow, L.S.; Blankenfeldt, W. The purification, crystallization and preliminary structural characterization of PhzF, a key enzyme in the phenazine-biosynthesis pathway from Pseudomonas fluorescens 2-79 (2004), Acta Crystallogr. Sect. D, 60, 184-186.
[Parsons 2004] Parsons, J.F.; Song, F.; Parsons, L.; Calabrese, K.; Eisenstein, E.; Ladner, J.E. Structure and function of the phenazine biosynthesis protein PhzF from Pseudomonas fluorescens 2-79 (2004), Biochemistry, 43, 12427-12435.
[Blankenfeldt 2004] Blankenfeldt, W.; Kuzin, A.P.; Skarina, T.; Korniyenko, Y.; Tong, L.; Bayer, P.; Janning, P.; Thomashow, L.S.; Mavrodi, D.V. Structure and function of the phenazine biosynthetic protein PhzF from Pseudomonas fluorescens (2004), Proc. Natl. Acad. Sci. USA, 101, 16431-16436.
[Liu 2015] Liu, F.; Zhao, Y.; Wang, X.; Hu, H.; Peng, H.; Wang, W.; Wang, J.; Zhang, X. Elucidation of enzymatic mechanism of phenazine biosynthetic protein PhzF using QM/MM and MD simulations (2015), PLoS ONE, 10, e0139081 .